A drug

## Properties
- Formula: C10H16O
- Exact mass: 152.1201
- Mol weight: 152.23

## Efficacy
- Analgesic, Anti-inflammatory, Antipruritic

This drug is Camphor (USP).
KEGG drug D00098
Also called: dl-Camphor (JP18)

## Classification
- Anatomical Therapeutic Chemical (ATC) classification > C CARDIOVASCULAR SYSTEM > C01 CARDIAC THERAPY > C01E OTHER CARDIAC PREPARATIONS > C01EB Other cardiac preparations > C01EB02 Camphora
- Therapeutic category of drugs in Japan > 2  Agents affecting individual organs > 26  Epidermides > 264  Analgesics, anti-itchings, astringents, anti-inflammatory agents > 2645  Peppermint rubber and camphor peppermint
- Classification of Japanese OTC drugs > Agents for nervous and sensory systems > 02 Cold remedy (external use)
- Classification of Japanese OTC drugs > Agents for integumentary system > 56 Purulent skin remedies
- Classification of Japanese OTC drugs > Agents for integumentary system > 57 Analgesic, antipruritic, astringent, and anti-inflammatory remedies (incl. gel patches)
- Risk category of Japanese OTC drugs > Third-class OTC drugs > Inorganic and organic chemicals > dl-Camphor
- Drugs listed in the Japanese Pharmacopoeia > Chemicals

## Comment
- Component of Sulfur and comphor
- Same as: C18369
- Therapeutic category: 2645
- ATC code: C01EB02
- Chemical structure group: DG00240
- Product (DG00240): D00098<JP>
- Product (mixture): D04811<JP> D04840<JP> D06620<JP> D08716<JP> D08718<JP> D08723<JP>

## Cross-references
- CAS: 76-22-2
- PubChem: 7847166
- ChEBI: 36773
- LigandBox: D00098
- NIKKAJI: J4.364H
